Dermatitis, Irritant
Organism: Homo sapiens
Source: DisGeNet, disease

Members (9):
1. C2, CBR1, HLA-DPA1, HLA-DPB1, IER3, OR2B3, TRIM10, TRIM31, TRIM40